Ligand: RGF4
Organism: Arabidopsis thaliana

Receptors in cell-cell communication lists:
1. AT3G24240: listed by PlantPhoneDB; from literature
2. AT4G26540: listed by PlantPhoneDB; from literature
3. AT5G48940: listed by PlantPhoneDB; from literature